Curated chemical-gene interactions, Comparative Toxicogenomics Database
Organism: Micropterus salmoides

The compound results in decreased expression of mRNA:
- AR, IGF1 (PMID 21276474)
- ESR2, STAR (PMID 18279978)
- TRF (PMID 12470818)

The compound results in increased expression of mRNA:
- CTSD, P4HB (PMID 12470818)
- ESR1, ESR2 (PMID 18279978)
- ESR2B (PMID 21276474)

Interactions in context:
- [Dieldrin co-treated with the compound] results in decreased expression of ADH5 mRNA (PMID 23041725)
- [Dieldrin co-treated with the compound] results in decreased expression of AKIRIN1 mRNA (PMID 23041725)
- the compound affects the reaction [Dieldrin results in increased expression of ALDOB mRNA] (PMID 23041725)
- [Dieldrin co-treated with the compound] results in increased expression of CDK14 mRNA (PMID 23041725)
- [Dieldrin co-treated with the compound] results in decreased expression of CENPO mRNA (PMID 23041725)
- the compound affects the reaction [Dieldrin results in decreased expression of CGA mRNA] (PMID 23041725)
- [Dieldrin co-treated with the compound] results in decreased expression of CTSD mRNA (PMID 23041725)
- [Dieldrin co-treated with the compound] results in increased expression of DMBX1 mRNA (PMID 23041725)
- [Dieldrin co-treated with the compound] results in decreased expression of EPCAM mRNA (PMID 23041725)
- [Dieldrin co-treated with the compound] results in decreased expression of ESPN mRNA (PMID 23041725)
- 2,2-bis(4-hydroxyphenyl)-1,1,1-trichloroethane inhibits the reaction [the compound results in increased activity of ESR1 protein] (PMID 17949972)
- the compound binds to and results in increased activity of ESR1 protein (PMID 17949972)
- Methoxychlor promotes the reaction [the compound results in increased activity of ESR1 protein] (PMID 17949972)
- the compound affects the reaction [Dieldrin results in decreased expression of ESR2 mRNA] (PMID 23041725)
- the compound binds to and results in increased activity of ESR2A protein (PMID 17949972)
- Methoxychlor promotes the reaction [the compound results in increased activity of ESR2A protein] (PMID 17949972)
- 2,2-bis(4-hydroxyphenyl)-1,1,1-trichloroethane promotes the reaction [the compound results in increased activity of ESR2B protein] (PMID 17949972)
- the compound binds to and results in increased activity of ESR2B protein (PMID 17949972)
- Methoxychlor promotes the reaction [the compound results in increased activity of ESR2B protein] (PMID 17949972)
- the compound promotes the reaction [Dieldrin results in decreased expression of FSHB mRNA] (PMID 23041725)
- the compound inhibits the reaction [Dieldrin results in increased expression of GGNBP2 mRNA] (PMID 23041725)
- the compound affects the reaction [Dieldrin results in decreased expression of GH1 mRNA] (PMID 23041725)
- [Dieldrin co-treated with the compound] results in decreased expression of GNRHR mRNA (PMID 23041725)
- [Dieldrin co-treated with the compound] results in decreased expression of HIRIP3 mRNA (PMID 23041725)
- [Dieldrin co-treated with the compound] results in increased expression of HPCAL1 mRNA (PMID 23041725)
- [Dieldrin co-treated with the compound] results in increased expression of HSD3B1 mRNA (PMID 23041725)
- [Dieldrin co-treated with the compound] results in decreased expression of IGF1 mRNA (PMID 23041725)
- [Dieldrin co-treated with the compound] results in increased expression of IMMP2L mRNA (PMID 23041725)
- [Dieldrin co-treated with the compound] results in decreased expression of LGALS8 mRNA (PMID 23041725)
- the compound affects the reaction [Dieldrin results in decreased expression of LHB mRNA] (PMID 23041725)
- [Dieldrin co-treated with the compound] results in increased expression of MLLT11 mRNA (PMID 23041725)
- [Dieldrin co-treated with the compound] results in decreased expression of MTFR2 mRNA (PMID 23041725)
- the compound inhibits the reaction [Dieldrin results in increased expression of MYF5 mRNA] (PMID 23041725)
- [Dieldrin co-treated with the compound] results in decreased expression of PIGC mRNA (PMID 23041725)
- [Dieldrin co-treated with the compound] results in decreased expression of PIGS mRNA (PMID 23041725)
- [Dieldrin co-treated with the compound] results in decreased expression of PITX1 mRNA (PMID 23041725)
- the compound affects the reaction [Dieldrin results in decreased expression of POMC mRNA] (PMID 23041725)
- the compound affects the reaction [Dieldrin results in decreased expression of PRL mRNA] (PMID 23041725)
- [Dieldrin co-treated with the compound] results in decreased expression of QRSL1 mRNA (PMID 23041725)
- [Dieldrin co-treated with the compound] results in increased expression of SDF4 mRNA (PMID 23041725)
- [Dieldrin co-treated with the compound] results in decreased expression of SKAP1 mRNA (PMID 23041725)
- [Dieldrin co-treated with the compound] results in decreased expression of SLC7A8 mRNA (PMID 23041725)
- [Dieldrin co-treated with the compound] results in decreased expression of SNAI1B mRNA (PMID 23041725)
- [Dieldrin co-treated with the compound] results in decreased expression of TUBGCP2 mRNA (PMID 23041725)
- [Dieldrin co-treated with the compound] results in decreased expression of ZC3H7A mRNA (PMID 23041725)
- the compound affects the reaction [Dieldrin results in decreased expression of ZFP36L2 mRNA] (PMID 23041725)

Compound: Estradiol (MeSH D004958)
